Pathway figure: Proposed working model for the role of the NF-kB signaling pathway in the regulation of ethanol-enhanced the progression of HCC
Paper: Activation of the NF-κB pathway as a mechanism of alcohol enhanced progression and metastasis of human hepatocellular carcinoma. Fei Wang, et al. Mol Cancer. 2015;14(1):10. PMC4320626, F7

Caption: Proposed working model for the role of the NF-kB signaling pathway in the regulation of ethanol-enhanced the progression of HCC. (1) ROS induced by alcohol mediated activation of the NF-kB pathway. This effect can be abolished by C3G or PDTC. (2) Nuclear translocation of NF-kB via phosphorylation by the IkB kinase, which then binds target DNA that regulates VEGF and MCP-1 gene expression. Ultimately, the changes stimulated by alcohol enhance angiogenesis, tumor growth and metastasis.
